Kinetic measurements of one enzymatic reaction
Escherichia coli: glutamate---cysteine ligase (EC 6.3.2.2), gshA (Q8X900), gshA (P0A6W9), gshA (P0A6X0). Source: Escherichia coli gamma-Glutamylcysteine Synthetase (PMID 11675389).
  - forward direction; cofactor Mg2+; recombinant; pH 8.2, 37 °C; Vmax 16.39 ± 2.5 mol s^-1 g^-1, concentration(ATP) 0.01 M, concentration(L-Glutamate) 0.025 M, concentration(Mg2+) 0.025 M, Km(L-Valine) 0.0271 ± 0.0055 M
Escherichia coli: glutamate---cysteine ligase (EC 6.3.2.2), gshA (Q8X900), gshA (P0A6X0), gshA (P0A6W9). Source: Escherichia coli gamma-Glutamylcysteine Synthetase (PMID 11675389).
  - forward direction; cofactor Mn2+; recombinant; pH 8.2, 37 °C; concentration(L-Glutamate) 0.025 M, Vmax 26.39 ± 1.944 mol s^-1 g^-1, concentration(Mn2+) 0.01 M, concentration(ATP) 0.01 M, Km(L-Valine) 0.021 ± 0.003 M

Reaction: ATP + L-Valine + L-Glutamate <-> ADP + Phosphate + L-gamma-Glutamyl-L-valine (SABIO-RK)